RPL27A (SGD:S000001052)
Organism: Saccharomyces cerevisiae S288C
Type: Gene Ontology causal activity model

Annotated activities:
- RPL27A acts in cytoplasmic translation [PMID 11983894]
- RPL27A has structural constituent of ribosome [PMID 11983894]
Other statements:
- RPL27A (part of cytosolic large ribosomal subunit) [PMID 11983894]